CNBP (CCHC-type zinc finger, nucleic acid binding protein)
Signalling relations curated in SPIKE. Organism: Homo sapiens.

- Interacts with: PURA (Y2H) [PMID 17145710, 17353931]; HNRNPAB (Y2H) [PMID 17145710, 17353931]; HNRNPC (Y2H) [PMID 17145710, 17353931]; ALK (Y2H) [PMID 17145710]; RPS16 (Y2H) [PMID 17145710, 17353931]; RPS19 (Y2H) [PMID 17145710, 17353931]; LYZ (Y2H) [PMID 17145710, 17353931]; MCC (Y2H) [PMID 17145710]; MAGOH (Y2H) [PMID 17145710, 17353931]; RPS3A (Y2H) [PMID 17145710, 17353931]; RPA3 (Y2H) [PMID 17145710, 17353931]; RPL3 (IP) [PMID 17353931]; RPL23A (Y2H) [PMID 17145710, 17353931]; RPL26 (Y2H) [PMID 17145710]; RPL24 (Y2H) [PMID 17145710]; RPL31 (IP) [PMID 17353931]; RPL35A (Y2H) [PMID 17145710, 17353931]; RPL34 (IP) [PMID 17353931]; ADRB2 (Y2H) [PMID 17145710, 17353931]; BRIX1 (Y2H) [PMID 17145710, 17353931]; RSL1D1 (Y2H) [PMID 17145710, 17353931]; RPL35 (Y2H) [PMID 17145710]; SPPL3 (IP) [PMID 17353931]; DAP3 (Y2H) [PMID 17145710, 17353931]; EBNA1BP2 (Y2H) [PMID 17145710, 17353931]
- Interacts with: SYNCRIP (Y2H) [PMID 17145710, 17353931]; HNRNPUL1 (Y2H) [PMID 17145710, 17353931]; HNRNPA3 (IP) [PMID 17353931]; FTSJ1 (Y2H) [PMID 17145710, 17353931]; RPL36 (IP) [PMID 17353931]; TRIM56 (Y2H) [PMID 17145710, 17353931]; SIX3 [PMID 16626683]; HNRNPR (Y2H) [PMID 17145710, 17353931]; NCBP1 (Y2H) [PMID 17145710, 17353931]; RBMX (Y2H) [PMID 17145710, 17353931]; IGF2BP2 (Y2H) [PMID 17145710]; IGF2BP3 (Y2H) [PMID 17145710, 17353931]; IGF2BP1 (Y2H) [PMID 17145710, 17353931]; NPM1 (IP) [PMID 17353931]; PABPC3 (Y2H) [PMID 17145710, 17353931]; DHX9 (Y2H) [PMID 17145710, 17353931]; CUX1 (Y2H) [PMID 17145710, 17353931]; ZBP1 (IP) [PMID 17353931]; ERH (Y2H) [PMID 17145710, 17353931]; SRSF6 (Y2H) [PMID 17145710, 17353931]; APOBEC3C (Y2H) [PMID 17145710, 17353931]